Curated chemical-gene interactions, Comparative Toxicogenomics Database
Organism: Gallus gallus

Interactions in context:
- the compound affects the reaction [6-hydroxy-5-((p- sulfophenyl)azo)-2-naphthalenesulfonic acid disodium salt affects the polymerization of LYZ protein] (PMID 36058397)

Effects on cell and tissue processes:
- the compound affects the reaction [6-hydroxy-5-((p- sulfophenyl)azo)-2-naphthalenesulfonic acid disodium salt results in increased amyloid fibril formation] (PMID 36058397)

Compound: 2-Propanol (MeSH D019840)
